Automatic matches of the figure's words to Homo sapiens gene names (unchecked): GLI1, IFT20, RAB8A, BBS5, IFT140, GLI3

Caption: Working model for PD-L1 in the regulation of ciliogenesis. Enriched expression of receptors on the ciliary membrane makes the primary cilium a specialized organelle for receiving and transducing extracellular stimuli into cells. Vesicles carrying ciliary proteins leave the Golgi and move toward the basal body of the primary cilium. Active forms of Rab8, a master modulator for the ciliary protein trafficking, and the BBSome complex, regulates the entry of protein cargo to the cilium. The activities and basal body localization of Rab8 are modulated by Golgi-associated Ift20 and the BBSome. Knockdown of PD-L1 enhances ciliogenesis by modulating the localization of proteins important for ciliary protein sorting, trafficking, and cilia sensory signaling. Depletion of PD-L1 increases cilia length and increases the ciliary recruitment of Rab8a and BBS5. Also, knockdown of PD-L1 increases the ciliary localization of cilia sensory receptor PC-2, and Gli3 which results in the repression of the Hh signaling pathway
Paper: The Immune Checkpoint Protein PD-L1 Regulates Ciliogenesis and Hedgehog Signaling. Ewud Agborbesong, et al. Cells. 2024 Jun;13(12). PMC11201989, F8
Pathway figure: Working model for PD-L1 in the regulation of ciliogenesis
